Fatty acid beta-oxidation in Serratia proteamaculans (strain 568)

Class: Lipid metabolism

Member: 3-ketoacyl-CoA thiolase, gene fadA (Spro_0260), UniProt A8G8D0, EC 2.3.1.16
  an acyl-CoA + acetyl-CoA = a 3-oxoacyl-CoA + CoA [RHEA:21564]
  Location: Cytoplasm
  Function: Catalyzes the final step of fatty acid oxidation in which acetyl-CoA is released and the CoA ester of a fatty acid two carbons shorter is formed.
  Evidence for the pathway: by sequence model
Member: Fatty acid oxidation complex subunit alpha, gene fadB (Spro_0261), UniProt A8G8D1, EC 4.2.1.17, 5.1.2.3, 5.3.3.8, 1.1.1.35
  a (3S)-3-hydroxyacyl-CoA + NAD(+) = a 3-oxoacyl-CoA + NADH + H(+) [RHEA:22432]
  a (3S)-3-hydroxyacyl-CoA = a (2E)-enoyl-CoA + H2O [RHEA:16105]
  a 4-saturated-(3S)-3-hydroxyacyl-CoA = a (3E)-enoyl-CoA + H2O [RHEA:20724]
  (3S)-3-hydroxybutanoyl-CoA = (3R)-3-hydroxybutanoyl-CoA [RHEA:21760]
  a (3Z)-enoyl-CoA = a 4-saturated (2E)-enoyl-CoA [RHEA:45900]
  a (3E)-enoyl-CoA = a 4-saturated (2E)-enoyl-CoA [RHEA:45228]
  Evidence for the pathway: by sequence model
Member: 3-ketoacyl-CoA thiolase, gene fadI (Spro_3379), UniProt A8GH87, EC 2.3.1.16
  an acyl-CoA + acetyl-CoA = a 3-oxoacyl-CoA + CoA [RHEA:21564]
  Location: Cytoplasm
  Function: Catalyzes the final step of fatty acid oxidation in which acetyl-CoA is released and the CoA ester of a fatty acid two carbons shorter is formed.
  Evidence for the pathway: by sequence model
Member: Fatty acid oxidation complex subunit alpha, gene fadJ (Spro_3378), UniProt A8GH86, EC 4.2.1.17, 5.1.2.3, 1.1.1.35
  a (3S)-3-hydroxyacyl-CoA = a (2E)-enoyl-CoA + H2O [RHEA:16105]
  a 4-saturated-(3S)-3-hydroxyacyl-CoA = a (3E)-enoyl-CoA + H2O [RHEA:20724]
  a (3S)-3-hydroxyacyl-CoA + NAD(+) = a 3-oxoacyl-CoA + NADH + H(+) [RHEA:22432]
  (3S)-3-hydroxybutanoyl-CoA = (3R)-3-hydroxybutanoyl-CoA [RHEA:21760]
  Location: Cytoplasm
  Function: Catalyzes the formation of a hydroxyacyl-CoA by addition of water on enoyl-CoA. Also exhibits 3-hydroxyacyl-CoA epimerase and 3-hydroxyacyl-CoA dehydrogenase activities.
  Evidence for the pathway: by sequence model
